# glycine N-phenylacetyltransferase
KEGG ortholog K15517
Symbol: GLYAL
EC: 2.3.1.192

[Reactions catalysed]
Phenylacetyl-CoA + Glycine <=> Phenylacetylglycine + CoA (R05841)

[Pathways]
Phenylalanine metabolism (map00360)

[Functional classification]
Enzymes > 2. Transferases > 2.3  Acyltransferases > 2.3.1  Transferring groups other than aminoacyl groups > 2.3.1.192  glycine N-phenylacetyltransferase

[Genes in model organisms]
Mus musculus (house mouse): Gm4952
Rattus norvegicus (rat): Glyatl1

[References]
Vessey DA and Lau E. Determination of the sequence of the arylacetyl acyl-CoA:amino acid N-acyltransferase from bovine liver mitochondria and its homology to the aralkyl acyl-CoA:amino acid N-acyltransferase. J Biochem Mol Toxicol 12:275-9 (1998) PMID:9664233
